The Transmembrane Protein 168 (TMEM168) Family (TC 8.A.171)
===========================================================

Transporter Classification Database family. Class 8: Accessory Factors Involved in Transport; subclass 8.A: Auxiliary transport proteins.

The Transmembrane Protein 168 (TMEM168) Family TMEM168 mutations reduce cardiomyocyte cell surface expression of Nav1.5 (TC# 1.A.1.10.3) through alphaB-crystallin intracellular dynamics. TMEM168 is in the nuclear membrane. A heterozygous mutation (c.1616G>A, p. R539Q) in TMEM168 was identified in patients with Brugada syndrome. This mutation reduced expression of cardiomyocyte sodium channel Nav1.5 via Nedd4-2 E3 ubiquitin ligase-induced ubiquitination and degradation. Nguyen et al. 2021 found that small heat shock protein alphaB-crystallin, which can bind to Nav1.5 and Nedd4-2 (TC# 8.A.30.1.1) to interfere with the association of both proteins, was recruited from the cell surface to the perinuclear region because of the greater interaction of alphaB-crystallin with the TMEM168 mutant than with wild-type TMEM168. Following knockdown of alphaB-crystallin in HL-1 cardiomyocytes, the interaction of Nav1.5 with Nedd4-2 was increased, despite a reduction of the expression level of Nav1.5. Moreover, alphaB-crystallin-mediated reduction of Nav1.5 expression was rescued in the presence of a proteasome inhibitor MG-132, suggesting that alphaB-crystallin-modulated the ubiquitin-proteasome system for the stability of Nav1.5 expression. Thus, interactions between Nav1.5, Nedd4-2, and alphaB-crystallin plays a role in the regulation of cardiomyocyte cell surface expression of Nav1.5, and the TMEM168 mutant disturbs this balance, resulting in a decrease in Nav1.5 expression (Nguyen et al. 2021).